Reaction: chlorogenate hydroloase
KEGG reaction R02997

## Equation
Chlorogenate + H2O <=> Caffeate + Quinate

## Compounds
  H2O (C00001, H2O)
  Quinate (C00296, C7H12O6)
  Chlorogenate (C00852, C16H18O9)
  Caffeate (C01197, C9H8O4)

## Substrate-product pairs
  Quinate / Chlorogenate (RC00055)
  Chlorogenate / Caffeate (RC00523)

## Enzymes
  chlorogenate hydrolase (EC 3.1.1.42)

## Cross-references
  RHEA: 20692
